# 2,6-Diamino-4-nitrotoluene <=> 2,4,6-Triaminotoluene
KEGG reaction R08030

[Equation]
2,6-Diamino-4-nitrotoluene <=> 2,4,6-Triaminotoluene

[Compounds]
- 2,6-Diamino-4-nitrotoluene (C16397, C7H9N3O2)
- 2,4,6-Triaminotoluene (C16400, C7H11N3)

[Substrate-product pairs]
- 2,6-Diamino-4-nitrotoluene / 2,4,6-Triaminotoluene (RC01333)

[Pathways]
- Nitrotoluene degradation (map00633)
- Microbial metabolism in diverse environments (map01120)

[Comment]
- unclear reaction
